ITPRs (Inositol 1,4,5-triphosphate receptors (1-2-3))
Signalling relations curated in SPIKE. Organism: Homo sapiens.
Upon stimulation by inositol 1,4,5-trisphosphate, this receptorS mediates calcium release from the endoplasmic reticulum

- Family with members: ITPR1, ITPR2, ITPR3
- Upstream: AKT1 inhibits (-) ITPRs by phosphorylation, acting on ITPR1 [Pinton 2008, PMID 18955969]